Organism: Homo sapiens
General function: Involved in iron ion binding
Specific function: The zeta chain is an alpha-type chain of mammalian embryonic hemoglobin, synthesized primarily in the yolk sac
Domains: Globin (PF00042)

## Associated metabolites
Heme

## Gene Ontology
Component: macromolecular complex; protein complex; hemoglobin complex
Function: ion binding; cation binding; metal ion binding; binding; transition metal ion binding; iron ion binding; heme binding; oxygen binding
Process: establishment of localization; transport; gas transport; oxygen transport

## References
PMID 15489334, PMID 11157797, PMID 6297773, PMID 6963223, PMID 9054936, PMID 6179844, PMID 6171809, PMID 6172357

Protein: Hemoglobin subunit zeta (gene HBZ, UniProt P02008, HMDBP08650, locus 16p13.3); also called HBAZ, Hemoglobin zeta chain, Zeta-globin